Slc17a7 (MGI:MGI:1920211)
GO-CAM causal activity model. Organism: Mus musculus.

Annotated activities:
- Slc17a7 has extracellularly glutamate-gated chloride channel activity [direct assay: PMID 19169251]
- Slc17a7 acts causally upstream of or within synaptic transmission, glutamatergic (occurs in hippocampus CA1) [mutant phenotype: PMID 15118123]
- Slc17a7 acts causally upstream of or within L-glutamate import (occurs in CNS neuron (sensu Vertebrata)) [mutant phenotype: PMID 15118123]
- Slc17a7 acts causally upstream of or within long-term memory [mutant phenotype: PMID 17241289]
- Slc17a7 acts causally upstream of or within excitatory postsynaptic potential (occurs in hippocampus; occurs in CNS neuron (sensu Vertebrata)) [mutant phenotype: PMID 15118123]
- Slc17a7 acts causally upstream of or within L-glutamate import [direct assay: PMID 15860731]
- Slc17a7 acts causally upstream of or within neurotransmitter uptake (occurs in hippocampus; occurs in glutamatergic neuron) [mutant phenotype: PMID 15103023]
- Slc17a7 acts causally upstream of or within chemical synaptic transmission (occurs in retina) [mutant phenotype: PMID 17611277]
- Slc17a7 acts causally upstream of or within synaptic vesicle lumen acidification [mutant phenotype: PMID 19169251]
- Slc17a7 acts causally upstream of or within synaptic transmission, glutamatergic (occurs in cerebellum) [mutant phenotype: PMID 15118123]
- Slc17a7 has sodium:phosphate symporter activity [sequence orthology: GO_REF:0000008]
Other statements:
- Slc17a7 (located in cerebellar mossy fiber) [direct assay: PMID 23791195]
- Slc17a7 (located in excitatory synapse (part of cerebral cortex; part of CNS neuron (sensu Vertebrata))) [direct assay: PMID 21356198]
- Slc17a7 (located in excitatory synapse (part of hippocampal neuron)) [direct assay: PMID 16980967]
- Slc17a7 (located in excitatory synapse) [direct assay: PMID 17823315]
- Slc17a7 (located in membrane) [sequence orthology: GO_REF:0000008]
- Slc17a7 (located in synapse (part of Purkinje cell)) [direct assay: PMID 16814779]
- Slc17a7 (located in synapse (part of glutamatergic neuron; part of hippocampus)) [direct assay: PMID 15118123]
- Slc17a7 (located in synapse) [sequence orthology: PMID 15681343]
- Slc17a7 (located in synaptic vesicle membrane) [direct assay: PMID 15860731]
- Slc17a7 (located in synaptic vesicle) [direct assay: PMID 21378974]